Caption: Schematic diagram showing the signaling pathway involved in ephrinB/EphB forward signaling activation-induced TNF-α production in Müller cells and RGC apoptosis in COH retinas. AMPAR: AMPA receptor; NF-κB: nuclear factor-kappa B; NMDAR: NMDA receptor; PI3K: phosphatidylinositol 3-kinases; TNF-α: tumor necrosis factor-α; TNFR: TNF receptor
Paper: EphrinB/EphB forward signaling in Müller cells causes apoptosis of retinal ganglion cells by increasing tumor necrosis factor alpha production in rat experimental glaucomatous model. Shu-Ting Liu, et al. Acta Neuropathol Commun. 2018;6:111. PMC6201539, F10
Pathway figure: EphrinB/EphB forward signaling activation-induced TNFA production
